Organism: Homo sapiens

Regulation collected from pathway and interaction resources:
1. E2F4 (Transcription factor E2F4) regulates transcription of [this gene product] [HTRIdb, JASPAR, PAZAR, DoRothEA confidence C; PMID 17531812]
2. FOXP3 (Forkhead box protein P3) regulates transcription of [this gene product] [HTRIdb; PMID 20554955]

Intercellular roles and location: intracellular, transmembrane

Target: PHTF1
Identifier: Q9UMS5
Protein name: Protein PHTF1